References for The SARS-CoV Fusion Peptide in the Spike Glycoprotein Precursor (SARS-FP) Family (TC 1.G.18)

Aliper, E.T. and R.G. Efremov. (2023). Inconspicuous Yet Indispensable: The Coronavirus Spike Transmembrane Domain. Int J Mol Sci 24:.
Apellaniz B., Huarte N., Largo E. and Nieva JL. (2014). The three lives of viral fusion peptides. Chem Phys Lipids. 181:40-55.
Cai, Y., J. Zhang, T. Xiao, H. Peng, S.M. Sterling, R.M. Walsh, Jr, S. Rawson, S. Rits-Volloch, and B. Chen. (2020). Distinct conformational states of SARS-CoV-2 spike protein. Science 369: 1586-1592.
Liao, Y., Q. Yuan, J. Torres, J.P. Tam, and D.X. Liu. (2006). Biochemical and functional characterization of the membrane association and membrane permeabilizing activity of the severe acute respiratory syndrome coronavirus envelope protein. Virology 349: 264-275.
Martin, S., G. Jégou, A. Nicolas, M. Le Gallo, &.#.2.0.1.;. Chevet, F. Godey, and T. Avril. (2022). A cell-based system combined with flow cytometry to evaluate antibody responses against SARS-CoV-2 transmembrane proteins in patients with COVID-19. STAR Protoc 3: 101229.
Meher, G. and H. Chakraborty. (2021). The role of fusion peptides in depth-dependent membrane organization and dynamics in promoting membrane fusion. Chem Phys Lipids 234: 105025.
Petit, C.M., V.N. Chouljenko, A. Iyer, R. Colgrove, M. Farzan, D.M. Knipe, and K.G. Kousoulas. (2007). Palmitoylation of the cysteine-rich endodomain of the SARS-coronavirus spike glycoprotein is important for spike-mediated cell fusion. Virology 360: 264-274.
Schoof, M., B. Faust, R.A. Saunders, S. Sangwan, V. Rezelj, N. Hoppe, M. Boone, C.B. Billesbølle, C. Puchades, C.M. Azumaya, H.T. Kratochvil, M. Zimanyi, I. Deshpande, J. Liang, S. Dickinson, H.C. Nguyen, C.M. Chio, G.E. Merz, M.C. Thompson, D. Diwanji, K. Schaefer, A.A. Anand, N. Dobzinski, B.S. Zha, C.R. Simoneau, K. Leon, K.M. White, U.S. Chio, M. Gupta, M. Jin, F. Li, Y. Liu, K. Zhang, D. Bulkley, M. Sun, A.M. Smith, A.N. Rizo, F. Moss, A.F. Brilot, S. Pourmal, R. Trenker, T. Pospiech, S. Gupta, B. Barsi-Rhyne, V. Belyy, A.W. Barile-Hill, S. Nock, Y. Liu, N.J. Krogan, C.Y. Ralston, D.L. Swaney, A. García-Sastre, M. Ott, M. Vignuzzi, , P. Walter, and A. Manglik. (2020). An ultrapotent synthetic nanobody neutralizes SARS-CoV-2 by stabilizing inactive Spike. Science 370: 1473-1479.
Tai, L., G. Zhu, M. Yang, L. Cao, X. Xing, G. Yin, C. Chan, C. Qin, Z. Rao, X. Wang, F. Sun, and Y. Zhu. (2021). Nanometer-resolution in situ structure of the SARS-CoV-2 postfusion spike protein. Proc. Natl. Acad. Sci. USA 118:.
Wrapp, D., N. Wang, K.S. Corbett, J.A. Goldsmith, C.L. Hsieh, O. Abiona, B.S. Graham, and J.S. McLellan. (2020). Cryo-EM structure of the 2019-nCoV spike in the prefusion conformation. Science 367: 1260-1263.
Xiang, Y., S. Nambulli, Z. Xiao, H. Liu, Z. Sang, W.P. Duprex, D. Schneidman-Duhovny, C. Zhang, and Y. Shi. (2020). Versatile and multivalent nanobodies efficiently neutralize SARS-CoV-2. Science 370: 1479-1484.
Ye, R., C. Montalto-Morrison, and P.S. Masters. (2004). Genetic analysis of determinants for spike glycoprotein assembly into murine coronavirus virions: distinct roles for charge-rich and cysteine-rich regions of the endodomain. J. Virol. 78: 9904-9917.